Curated chemical-gene interactions, Comparative Toxicogenomics Database
Organism: Chamelea gallina

The compound results in decreased expression of protein:
- ACT87E (PMID 12923779)

Compound: tributyltin (MeSH C011559)
